Organism: Homo sapiens

Complexes listed under this subunit:
1. nAChR_(a1)2b1de_complex: CHRNA1 x2, CHRNB1, [this subunit], CHRND [CellChatDB, CellPhoneDB, ComplexPortal, PDB; PMID 14755292, 15701510; PDB:9dmt, PDB:9dmj, PDB:9dmk, PDB:9gu3, PDB:9dms, PDB:9dmq, PDB:9dmg, PDB:9gu2]

Subunit: CHRNE